Text mining of the figure suggests these Homo sapiens genes: MIR718, MIR575, LIFR, EMP1, PTEN, MIR582, FOXO3

Caption: A simplified representation of the phosphoinositide 3-kinase (PI3K)/Akt signalling pathway and the involvement of upregulated microRNAs (miRNAs) in its regulation
Paper: Non-Coding RNA as Biomarkers and Their Role in the Pathogenesis of Gastric Cancer—A Narrative Review. Estera Bakinowska, et al. Int J Mol Sci. 2024 May;25(10). PMC11121563, F2
Pathway figure: Non-Coding RNA as Biomarkers and Their Role in the Pathogenesis of Gastric Cancer—A Narrative Review
